Regulon: Rex regulon
Species: Deinococcus radiodurans R1
Database: RegPrecise 3
Biological process: Energy metabolism
Effector: NADH
Regulator family: Rex
Regulator locus tag: DR0939
Regulog: Rex - Deinococcus-Thermus
Regulator type: Transcription factor
Regulation mode: repressor
Size: 16 genes in 2 operons
Method: comparative genomics reconstruction; positions are relative to the first gene's start codon

Regulated operons:
Operon nuoA-nuoB-nuoC-nuoD-DR1502-nuoE-nuoF-nuoG-nuoH-nuoI-nuoJ-nuoK-nuoL-nuoM-nuoN
  Site: TCGTGCCTCTTTTCACGA at 56 (score 4.7)
  nuoA (DR1506): NADH ubiquinone oxidoreductase chain A (EC 1.6.5.3)
  nuoB (DR1505): NADH-ubiquinone oxidoreductase chain B (EC 1.6.5.3)
  nuoC (DR1504): NADH-ubiquinone oxidoreductase chain C (EC 1.6.5.3)
  nuoD (DR1503): NADH-ubiquinone oxidoreductase chain D (EC 1.6.5.3)
  DR1502: hypothetical protein
  nuoE (DR1501): NADH-ubiquinone oxidoreductase chain E (EC 1.6.5.3)
  nuoF (DR1500): NADH-ubiquinone oxidoreductase chain F (EC 1.6.5.3)
  nuoG (DR1499): NADH-ubiquinone oxidoreductase chain G (EC 1.6.5.3)
  nuoH (DR1498): NADH-ubiquinone oxidoreductase chain H (EC 1.6.5.3)
  nuoI (DR1497): NADH-ubiquinone oxidoreductase chain I (EC 1.6.5.3)
  nuoJ (DR1496): NADH-ubiquinone oxidoreductase chain J (EC 1.6.5.3)
  nuoK (DR1495): NADH-ubiquinone oxidoreductase chain K (EC 1.6.5.3)
  nuoL (DR1494): NADH-ubiquinone oxidoreductase chain L (EC 1.6.5.3)
  nuoM (DR1493): NADH-ubiquinone oxidoreductase chain M (EC 1.6.5.3)
  nuoN (DR1492): NADH-ubiquinone oxidoreductase chain N (EC 1.6.5.3)
Operon ndh
  Site: TCGTGAATACTTTCACAG at -29 (score 5.9)
  ndh (DR0950): NADH dehydrogenase (EC 1.6.99.3)
